7-dehydrocholesterol + reduced [NADPH--hemoprotein reductase] + O2 = cholesta-5,7-dien-3beta,24S-diol + oxidized [NADPH--hemoprotein reductase] + H2O + H(+)
Rhea reaction RHEA:53244

Left side:
- 7-dehydrocholesterol [cholesta-5,7-dien-3β-ol]: CHEBI:17759; formula C27H44O, charge 0; SMILES CC(C)CCC[C@@H](C)[C@H]1CC[C@H]2C3=CC=C4C[C@@H](O)CC[C@]4(C)[C@H]3CC[C@]12C
- reduced [NADPH--hemoprotein reductase]: GENERIC:11964; reactive part FMNH2 (CHEBI:57618)
- O2 [dioxygen]: CHEBI:15379; formula O2, charge 0; SMILES O=O
Right side:
- cholesta-5,7-dien-3beta,24S-diol [cholesta-5,7-dien-3β,24S-diol]: CHEBI:137061; formula C27H44O2, charge 0; SMILES CC(C)[C@@H](O)CC[C@@H](C)[C@H]1CC[C@H]2C3=CC=C4C[C@@H](O)CC[C@]4(C)[C@H]3CC[C@]12C
- oxidized [NADPH--hemoprotein reductase]: GENERIC:11965; reactive part FMN (CHEBI:58210)
- H2O [water]: CHEBI:15377; formula H2O, charge 0; SMILES O
- H(+) [hydron]: CHEBI:15378; formula H, charge 1; SMILES [H+]
Reaction SMILES (left to right): [H][C@@]12CC[C@]([H])([C@H](C)CCCC(C)C)[C@@]1(C)CC[C@@]1([H])/C2=C\C=C2\C[C@@H](O)CC[C@@]21C.CC1=C(C)C=C2C(=C1)NC1=C(NC(=O)NC1=O)N2C[C@H](O)[C@H](O)[C@H](O)COP(=O)([O-])[O-].O=O>>[H][C@@]12CC[C@]([H])([C@H](C)CC[C@H](O)C(C)C)[C@@]1(C)CC[C@@]1([H])/C2=C\C=C2\C[C@@H](O)CC[C@@]21C.CC1=C(C)C=C2C(=C1)/N=C1/C(=O)[N-]C(=O)N=C1N2C[C@H](O)[C@H](O)[C@H](O)COP(=O)([O-])[O-].[H]O[H].[H+]
Status: approved, chemically balanced.

Enzymes curated in Swiss-Prot (2 proteins, 2 organisms):
- Homo sapiens (Human): CYP46A1, Cholesterol 24-hydroxylase (Q9Y6A2; physiological direction left-to-right; experimental; PMID:25017465)
- Mus musculus (Mouse): Cyp46a1, Cholesterol 24-hydroxylase (Q9WVK8; physiological direction left-to-right; by similarity)

Literature: PMID:25017465
